5-cis, 7-trans-3-oxo-tetradecadienoyl-CoA (cpd32671) in ModelSEED biochemistry

formula C35H52N7O18P3S, charge -4, mass 983.813; SMILES CCCCCC/C=C/C=C\CC(=O)CC(=O)SCCNC(=O)CCNC(=O)[C@H](O)C(C)(C)COP(=O)([O-])OP(=O)([O-])OC[C@H]1O[C@@H](n2cnc3c(N)ncnc32)[C@H](O)[C@@H]1OP(=O)([O-])[O-]; InChIKey NJXBFCFHVUIEMZ-QTJPLKLFSA-J

Synonyms: 5Z, 7E-3-oxo-tetradecadienoyl-CoA

MetaCyc CPD-15687

Formed in:
- NAD + (3R)-hydroxy- 5-cis, 7-trans-tetradecadienoyl-CoA <=> NADH + H+ + 5-cis, 7-trans-3-oxo-tetradecadienoyl-CoA (rxn42038)
- Acetyl-CoA + (3Z,5E)-dodeca-3,5-dienoyl-CoA <=> CoA + 5-cis, 7-trans-3-oxo-tetradecadienoyl-CoA (rxn44515)